Metabolites of probiotics on intestinal epithelial barrier
Surface components and metabolites of probiotics for regulation of intestinal epithelial barrier. Qing Liu, et al. Microb Cell Fact. 2020;19:23. PMC7003451, F3

Effects of metabolites of probiotics on intestinal epithelial barrier. Indole 3-propionic acid can bind to PXR and up-regulate the expression of tight junction protein. The indole-3-lactic acid activates AhRs of the gut epithelium and promotes the expression of IL-22. The soluble proteins P40 and p75 isolated from LGG can activate EGFR and then up-regulate the expression of an APRIL in the epithelium, thus stimulating the secretion of lgA by B cells. Besides, P40 and p75 can activate EGFR–PIK3–Akt signaling pathway to maintain gut homeostasis. Moreover, these two proteins also prevent tight junctional disruption by protein kinase C (PKC)-dependent mechanisms. Butyrate is able to bind to the GPCR including GPR41, GPR109A, and GPR43 and induce the production of IL-18 in the colonic epithelium. Furthermore, butyrate also motivates the O2 consumption of the gut epithelium to maintain HIF stability and increase the expression of barrier-protective HIF target genes. In addition, bacteriocins produced by probiotics act as colonizing peptides to encourage producers to gain a competitive advantage over other strains and to occupy established niches in the intestines. Alternatively, bacteriocins can act as a killing peptide, directly inhibiting the adhesion of pathogens to the mucus layer and protecting the first barrier of the intestinal tract. HIF hypoxia-inducible factor, GPR109A G-protein-coupled receptors 109A, AhRs aryl hydrogen receptors, P75 and P40 cell wall-associated hydrolase, EGFR epidermal growth factor receptor, PI3K phosphatidylinositol-3-kinase, PKC protein kinase C, PXR pregnane X receptor, APRIL a proliferation-inducing ligand, PKC protein kinase C

Text mining of the figure suggests these Homo sapiens genes: FFAR3, FFAR2, HCAR2, EGFR, AHR, PIK3CA, PIK3CG, PIK3R3, PIK3R4, PIK3CB, PIK3CD, PIK3R5, PIK3R6, PRKCA, PRKCE, PRKCG, PRKCH, PRKCQ, PRKCB, PRKCD, PRKCI, PRKCZ, PRKD3, NR1I2, HIF1A, HIF3A, ARNT, EPAS1, ARNT2, AKT2, AKT3, AKT1, IL22, IL18
